MNXR160024: O-antigen group O:53 polymerase yielding a very long O antigen chain length (100 repeat units)

Reaction: Periplasmic lipopolysaccharide group O:53 with a short O antigen polysaccharide (MNXM1092369) + 99 undecaprenyl diphosphate (MNXM1364680) = 100 Periplasmic O antigen group O:53 polysaccharide with a short chain length (15 repeat units) (MNXM1094380)
Not balanced or not checked.

The same reaction in each source database:
- BiGG OA53PVL (O-antigen group O:53 polymerase yielding a very long O antigen chain length (100 repeat units)): 99 Undecaprenyl diphosphate + Periplasmic lipopolysaccharide group O:53 with a short O antigen polysaccharide = 100 Periplasmic O antigen group O:53 polysaccharide with a short chain length (15 repeat units)
